Cytochrome P450 monooxygenase pyr9 (gene PYR9, UniProt A4D9R3, HMDBP14145); also called Pyripyropene synthesis protein 9

Organism: Aspergillus fumigatus Af293
EC: 1.-.-.-
Specific function: Cytochrome P450 monooxygenase; part of the gene cluster that mediates the biosynthesis of pyripyropene A, a specific human acyl-coenzyme A:cholesterol acyltransferase 2 inhibitor (PubMed:20861902). The first step of the pathway is the synthesis of nicotinyl-CoA from nicotinic acid by the nicotinic acid-CoA ligase pyr1 (PubMed:20861902). Nicotinyl-CoA is then a substrate of polyketide synthase pyr2 to produce 4-hydroxy-6-(3-pyridinyl)-2H-pyran-2-one (HPPO) which is further prenylated by the polyprenyl transferase pyr6 to yield farnesyl-HPPO (PubMed:20861902). The next steps consist of an epoxidation of farnesyl-HPPO to epoxyfarnesyl-HPPO by FAD-dependent monooxygenase pyr5 and a cyclization of the terpenoid portion by the terpene cyclase pyr4 to yield deacetyl-pyripyropene E (PubMed:20861902). The 2 cytochrome P450 monooxygenases pyr3 and pyr9, and the 2 acetyltransferases pyr7 and pyr8 are involved in the conversion of deacetyl-pyripyropene E into pyripyropene A through several cycles of oxidation and acetylation steps (PubMed:20861902). Pyr7 acetylates deacetyl-pyripyropene E to pyripyropene E which is oxidized to 11-deacetyl-pyripyropene O by pyr3, which is in turn acetylated into pyripyropene O by pyr8 (PubMed:21224862, PubMed:26019565). Pyripyropene O is then oxidized to deacetyl-pyripyropene A by pyr9 (PubMed:21224862). Deacetyl-pyripyropene A is finally acetylated to pyripyropene A by pyr8 (PubMed:26019565).
Domains: p450 (PF00067)

Pathways:
terpenoid biosynthesis

Associated metabolites:
Pyripyropene A

Gene Ontology:
Biological process: terpenoid biosynthetic process
Cellular component: integral to membrane
Molecular function: iron ion binding; monooxygenase activity; heme binding; oxidoreductase activity, acting on paired donors, with incorporation or reduction of molecular oxygen

References:
PMID 16372009, PMID 8534106, PMID 18997389, PMID 19571395, PMID 21224862, PMID 26019565, PMID 20861902